Reaction: N-Formyl-Nle-Leu-NH2 (MNXM168554) + H2O (WATER) = Nle-Leu-NH2 (MNXM168703) + formate (MNXM39)
Not balanced or not checked.
Compounds:
- N-Formyl-Nle-Leu-NH2 (MNXM168554; sabiorkM:28764)
- H2O (WATER; mnx:WATER), H2O, charge 0, SMILES [H]O[H]
- Nle-Leu-NH2 (MNXM168703; sabiorkM:28763)
- formate (MNXM39; chebi:15740), CHO2, charge -1, SMILES [H]C(=O)[O-]

The same reaction in each source database:
- SABIO-RK: H2O + N-Formyl-Nle-Leu-NH2 = Formate + Nle-Leu-NH2

Names: peptide deformylase
EC numbers: 3.5.1.88 (peptide deformylase)
Source identifiers: SABIO-RK 13370
MetaNetX MNXR131986
